Reaction catalysed:
- (S)-2-amino-6-oxohexanoate + NADP(+) + H2O = L-2-aminoadipate + NADPH + 2 H(+)
- (S)-2-amino-6-oxohexanoate + NAD(+) + H2O = L-2-aminoadipate + NADH + 2 H(+)
Rhea reactions: (S)-2-amino-6-oxohexanoate + NADP(+) + H2O = L-2-aminoadipate + NADPH + 2 H(+) (RHEA:12304); (S)-2-amino-6-oxohexanoate + NAD(+) + H2O = L-2-aminoadipate + NADH + 2 H(+) (RHEA:12308)
Cofactors recorded on its proteins: pantetheine 4'-phosphate (6)
Pathways recorded on its proteins:
- Amino-acid biosynthesis; L-lysine biosynthesis via AAA pathway; L-lysine from L-alpha-aminoadipate (fungal route) (6)
- Amine and polyamine biosynthesis; betaine biosynthesis via choline pathway; betaine from betaine aldehyde (5)

Swiss-Prot proteins (13 in 13 organisms):
- Acanthopagrus schlegelii (Black porgy): aldh7a1 (P83402)
- Bos taurus (Bovine): ALDH7A1 (Q2KJC9)
- Candida albicans (Yeast): LYS2 (Q12572)
- Candida glabrata (strain ATCC 2001 / BCRC 20586 / JCM 3761 / NBRC 0622 / NRRL Y-65 / CBS 138) (Yeast) (Nakaseomyces glabratus): LYS2 (Q6FMI5)
- Ctenopharyngodon idella (Grass carp) (Leuciscus idella): aldh7a1 (P84463)
- Danio rerio (Zebrafish) (Brachydanio rerio): aldh7a1 (A0A8M1PLI9)
- Eremothecium gossypii (strain ATCC 10895 / CBS 109.51 / FGSC 9923 / NRRL Y-1056) (Yeast) (Ashbya gossypii): LYS2 (Q75BB3)
- Homo sapiens (Human): ALDH7A1 (P49419)
- Mus musculus (Mouse): Aldh7a1 (Q9DBF1)
- Penicillium chrysogenum (Penicillium notatum): lys2 (O74298)
- Rattus norvegicus (Rat): Aldh7a1 (Q64057)
- Saccharomyces cerevisiae (strain ATCC 204508 / S288c) (Baker's yeast): LYS2 (P07702)
- Schizosaccharomyces pombe (strain 972 / ATCC 24843) (Fission yeast): lys1 (P40976)

This is EC 1.2.1.31, L-aminoadipate-semialdehyde dehydrogenase.
Other names: 2-aminoadipate semialdehyde dehydrogenase; 2-aminoadipic semialdehyde dehydrogenase; alpha-aminoadipate reductase; alpha-aminoadipate-semialdehyde dehydrogenase; aminoadipate semialdehyde dehydrogenase; L-alpha-aminoadipate delta-semialdehyde oxidoreductase
Class: Oxidoreductases (EC 1.-.-.-) > Acting on the aldehyde or oxo group of donors (EC 1.2.-.-) > With NAD(+) or NADP(+) as acceptor (EC 1.2.1.-)
Comments:
- (S)-2-amino-6-oxohexanoate undergoes a spontaneous dehydration forming the cyclic (S)-2,3,4,5-tetrahydropyridine-2-carboxylate, which serves as a substrate for the hydrogenation reaction.
